SynGO synapse annotation of Cript
GO-CAM causal activity model. Organism: Rattus norvegicus.
Rationale: Figure 4: Inhibition of synaptic clustering of PSD-95 but not of NMDA receptors by Antp-CRIPT. Figure 5: Quantitation of Antp-CRIPT effects on PSD-95, chapsyn-110, GKAP, CRIPT and NMDA receptor clustering. - "In contrast to its severe inhibition of the clustering of PSD-95, chapsyn-110 and GKAP, Antp-CRIPT had no significant effect on the pattern or density of synaptophysin clusters in cultured hippocampal neurons (Figs. 4a and 5a and b). " 27/3/2018 Pim - CRIPT may be a 'structural constituent of the PSD' but until now I think there is too little data to support this claim.. Experimental description: - "For biochemical experiments, rat hippocampal cultures were prepared using described methods"
Gene products: Cript

Annotated activities:
1. activity of Cript [cell-based assay, confocal microscopy, over expression analysis: PMID 10570482]
   part of: regulation of postsynaptic density assembly (occurs in glutamatergic synapse (part of hippocampal formation)) [PMID 10570482]